serC regulon
Sulfitobacter sp. EE-36, RegPrecise 3

Biological process: Serine biosynthesis
Regulator family: RF00517
Regulog: serC - Rhodobacterales
Regulator type: RNA regulatory element
Size: 2 genes in 1 operons
Method: comparative genomics reconstruction; positions are relative to the first gene's start codon

Regulated operons:
Operon serC-serA
  Element: CGTGGGACACCCTTC... at -50 (score 65.2)
  serC (EE36_05463): Phosphoserine aminotransferase (EC 2.6.1.52)
  serA (EE36_05468): D-3-phosphoglycerate dehydrogenase (EC 1.1.1.95)
